Organism: Pseudomonas fluorescens (strain SBW25)

Member: Coenzyme PQQ synthesis protein A, gene pqqA (PFLU_5598), UniProt C3K347
  Function: Required for coenzyme pyrroloquinoline quinone (PQQ) biosynthesis. PQQ is probably formed by cross-linking a specific glutamate to a specific tyrosine residue and excising these residues from the peptide.
  Evidence for the pathway: by sequence model
Member: Coenzyme PQQ synthesis protein B, gene pqqB (PFLU_5599), UniProt C3K348
  Function: May be involved in the transport of PQQ or its precursor to the periplasm.
  Evidence for the pathway: by sequence model
Member: PqqA binding protein, gene pqqD (PFLU_5601), UniProt C3K350
  Function: Functions as a PqqA binding protein and presents PqqA to PqqE, in the pyrroloquinoline quinone (PQQ) biosynthetic pathway.
  Evidence for the pathway: by sequence model

Pathway: pyrroloquinoline quinone biosynthesis (cofactor biosynthesis) in Pseudomonas fluorescens (strain SBW25).
